Siroheme biosynthesis in Enterobacter sp. (strain 638)

Class: Porphyrin-containing compound metabolism

Sub-pathway: precorrin-2 from uroporphyrinogen III
Step 1 of 1: Siroheme synthase, gene cysG (Ent638_3796), UniProt A4WFH1, EC 2.1.1.107, 1.3.1.76, 4.99.1.4
  uroporphyrinogen III + 2 S-adenosyl-L-methionine = precorrin-2 + 2 S-adenosyl-L-homocysteine + H(+) [RHEA:32459]
  precorrin-2 + NAD(+) = sirohydrochlorin + NADH + 2 H(+) [RHEA:15613]
  siroheme + 2 H(+) = sirohydrochlorin + Fe(2+) [RHEA:24360]
  Evidence for the pathway: by sequence model

Sub-pathway: sirohydrochlorin from precorrin-2
Step 1 of 1: Siroheme synthase, gene cysG (Ent638_3796), UniProt A4WFH1, EC 2.1.1.107, 1.3.1.76, 4.99.1.4
  uroporphyrinogen III + 2 S-adenosyl-L-methionine = precorrin-2 + 2 S-adenosyl-L-homocysteine + H(+) [RHEA:32459]
  precorrin-2 + NAD(+) = sirohydrochlorin + NADH + 2 H(+) [RHEA:15613]
  siroheme + 2 H(+) = sirohydrochlorin + Fe(2+) [RHEA:24360]
  Function: Multifunctional enzyme that catalyzes the SAM-dependent methylations of uroporphyrinogen III at position C-2 and C-7 to form precorrin-2 via precorrin-1. Then it catalyzes the NAD-dependent ring dehydrogenation of precorrin-2 to yield sirohydrochlorin. Finally, it catalyzes the ferrochelation of sirohydrochlorin to yield siroheme.
  Evidence for the pathway: by sequence model

Sub-pathway: siroheme from sirohydrochlorin
Step 1 of 1: Siroheme synthase, gene cysG (Ent638_3796), UniProt A4WFH1, EC 2.1.1.107, 1.3.1.76, 4.99.1.4
  uroporphyrinogen III + 2 S-adenosyl-L-methionine = precorrin-2 + 2 S-adenosyl-L-homocysteine + H(+) [RHEA:32459]
  precorrin-2 + NAD(+) = sirohydrochlorin + NADH + 2 H(+) [RHEA:15613]
  siroheme + 2 H(+) = sirohydrochlorin + Fe(2+) [RHEA:24360]
  Function: Multifunctional enzyme that catalyzes the SAM-dependent methylations of uroporphyrinogen III at position C-2 and C-7 to form precorrin-2 via precorrin-1. Then it catalyzes the NAD-dependent ring dehydrogenation of precorrin-2 to yield sirohydrochlorin. Finally, it catalyzes the ferrochelation of sirohydrochlorin to yield siroheme.
  Evidence for the pathway: by sequence model
